A compound

Properties
* Formula: C50H86N3O26R

Reactions
* UDP-N-acetyl-D-galactosamine + GM3 <=> UDP + this compound (R04615, EC 2.4.1.-)

The compound described above: N-Acetyl-D-galactosaminyl-1,4-beta-N-acetylneuraminyl-2,3-alpha-D-galactosyl-1,4-beta-D-glucosylceramide
KEGG compound C04924
Also called: GalNAc-beta1->4Neu5Ac-alpha2->3Gal-beta1->4Glc-beta1->1'Cer

Comment
* Generic compound in reaction hierarchy
* Same as: G00176

Cross-references
* PubChem: 7470
* ChEBI: 16121
